SLC25A29, solute carrier family 25 (mitochondrial carnitine/acylcarnitine carrier), member 29 (Homo sapiens)

Lipid-related gene in the LIPID MAPS Proteome Database (LMP004325). Gene ID 123096. UniProt Q8N8R3.

Synonyms: C14orf69; CACL; ORNT3
Alternate names: mitochondrial basic amino acids transporter; solute carrier family 25, member 29; mitochondrial ornithine transporter 3; carnitine-acylcarnitine translocase like; carnitine/acylcarnitine translocase-like; mitochondrial carnitine/acylcarnitine carrier protein CACL
Map Location: 14q32.2
Summary: This gene encodes a nuclear-encoded mitochondrial protein that is a member of the large family of solute carrier family 25 (SLC25) mitochondrial transporters. The members of this superfamily are involved in numerous metabolic pathways and cell functions. This gene product was previously reported to be a mitochondrial carnitine-acylcarnitine-like (CACL) translocase (PMID:128829710) or an ornithine transporter (designated ORNT3, PMID:19287344), however, a recent study characterized the main role of this protein as a mitochondrial transporter of basic amino acids, with a preference for arginine and lysine (PMID:24652292). Alternatively spliced transcript variants have been found for this gene. [provided by RefSeq, Apr 2014]
Function: Transports arginine, lysine, homoarginine, methylarginine and, to a much lesser extent, ornithine and histidine. Does not transport carnitine nor acylcarnitines. Functions by both counter-exchange and uniport mechanisms.
Similarity: Belongs to the mitochondrial carrier (TC 2.A.29) family.
Similarity: Contains 3 Solcar repeats. {ECO
Subcellular Location: Mitochondrion inner membrane ; Multi-pass membrane protein .
GO function: acyl carnitine transmembrane transporter activity (IEA)
GO component: integral component of membrane (IEA); mitochondrial inner membrane (IEA)
Domains: Mitochondrial carrier domain; Mitochondrial carrier protein; Mitochondrial substrate/solute carrier